Reaction: NADH + a ubiquinone = NAD(+) + Ubiquinol
Not balanced or not checked.
Compounds:
- NADH (MNXM10; chebi:57945), C21H27N7O14P2, charge -2, SMILES NC(=O)C1=CN([C@@H]2O[C@H](COP(=O)([O-])OP(=O)([O-])OC[C@H]3O[C@@H](N4C=NC5=C4N=CN=C5N)[C@H](O)[C@@H]3O)[C@@H](O)[C@H]2O)C=CC1
- a ubiquinone (MNXM731777; chebi:16389), C14H18O4, charge 0, SMILES COC1=C(OC)C(=O)C(CC=C(C)C)=C(C)C1=O
- NAD(+) (MNXM8; chebi:57540), C21H26N7O14P2, charge -1, SMILES NC(=O)C1=CC=C[N+]([C@@H]2O[C@H](COP(=O)([O-])OP(=O)([O-])OC[C@H]3O[C@@H](N4C=NC5=C4N=CN=C5N)[C@H](O)[C@@H]3O)[C@@H](O)[C@H]2O)=C1
- Ubiquinol (MNXM90307; keggC:C00390), C19H28O4, charge 0, SMILES COC1=C(OC)C(O)=C(C/C=C(\C)CCC=C(C)C)C(C)=C1O

The same reaction in each source database:
- KEGG: Ubiquinol + NAD+ <=> Ubiquinone + NADH + H+

Names: NADH:ubiquinone oxidoreductase; NADH:ubiquinone reductase (non-electrogenic)
EC numbers: 1.6.5.9 (NADH:ubiquinone reductase (non-electrogenic))
Source identifiers: KEGG R02163
MetaNetX MNXR143480
